Reactions and enzymes of one metabolic pathway
- arabinose-5-phosphate isomerase (EC 5.3.1.13) [Escherichia coli K-12 gutQ, kdsD; Arabidopsis thaliana SETH3]: D-Arabinose 5-phosphate = D-ribulose 5-phosphate
   note: natural substrates
   ids: KEGG R01530; MetaCyc DARAB5PISOM-RXN; SABIO-RK 1696; BRENDA BR222
- 3-deoxy-alpha-D-manno-octulosonate 8-oxidase (EC 1.1.3.48): 3-deoxy-alpha-D-manno-octulopyranosonate + O2 = 3,8-dideoxy-8-oxo-alpha-D-manno-octulosonate + H2O2
   note: natural substrates
   ids: MetaCyc RXN-16746; BRENDA BR51341
- 8-amino-3,8-dideoxy-alpha-D-manno-octulosonate transaminase (EC 2.6.1.109): 8-amino-3,8-dideoxy-alpha-D-manno-octulosonate + 2-oxoglutarate = 8-dehydro-3-deoxy-alpha-D-manno-octulosonate + L-glutamate
   note: natural substrates
   ids: MetaCyc RXN-16747; BRENDA BR51410
- 8-amino-3,8-dideoxy-manno-octulosonate cytidylyltransferase (EC 2.7.7.90): CTP + 8-amino-3,8-dideoxy-alpha-D-manno-octulosonate = diphosphate + CMP-8-amino-3,8-dideoxy-alpha-D-manno-octulosonate
   note: natural substrates
   ids: MetaCyc RXN-16748; BRENDA BR51617
- 3-deoxy-8-phosphooctulonate synthase (EC 2.5.1.55) [Escherichia coli K-12 kdsA; Arabidopsis thaliana KDSA1, KDSA2]: D-arabinofuranose 5-phosphate + H2O + phosphoenolpyruvate = 3-deoxy-D-manno-octulosonate 8-phosphate + phosphate
   note: natural substrates
   ids: MetaCyc KDO-8PSYNTH-RXN
- no enzyme assigned: aldehydo-D-arabinose 5-phosphate = D-arabinofuranose 5-phosphate
   note: natural substrates
   ids: MetaCyc RXN-16804
- 3-deoxy-manno-octulosonate-8-phosphatase (EC 3.1.3.45) [Escherichia coli K-12 kdsC]: 3-deoxy-D-manno-octulosonate 8-phosphate + H2O = 3-deoxy-D-manno-octulosonate + phosphate
   note: natural substrates
   ids: KEGG R03350; MetaCyc KDO-8PPHOSPHAT-RXN; SABIO-RK 3157; BRENDA BR48154
Gene names in square brackets are Swiss-Prot proteins with that EC number.

Pathway: CMP-8-amino-3,8-dideoxy-D-manno-octulosonate biosynthesis (MetaCyc pathway; reactions matched in BKMS-react)